# FBXO46 (F-box protein 46)

Organism: Homo sapiens
Source: PhosphoSitePlus regulatory sites

Modified sites with a known effect (2):
- S21 phosphorylation: PRPFGTYsQNQPRPP | function: protein degradation | PMID 30171069
- S67 phosphorylation: LATEVPAsQPAPLLS | function: protein degradation | PMID 30171069

Protein type: UBIQUITIN LIGASE; Ubiquitin conjugating system; Ubiquitin ligase
UniProt: Q6PJ61
